Possible Homo sapiens genes, matched automatically to the figure's text: ABCE1, ELF3, ELF1, EIF1, MT-TA, ELF2, ELF5, EIF5, EIF4B

Caption: Schematic of the canonical translation pathway in eukaryotes with the ribosomal recycling and initiation phases shown in detail. This figure combines findings from both yeast and mammals and indicates potential differences. The terminating 80S ribosome is split into individual subunits with help of ABCE1/RLI1 and eIFs 1, 1A and 3. How eRFs 1 and 3 are recycled is not properly understood. The former eIFs either remain bound to the 40S subunit or dissociate prior to the initiation phase. In the former case, the Met-tRNAi Met•eIF2•GTP ternary complex (TC) and eIF5 join the existing 40S-eIF1-eIF1A-eIF3 post-recycling complex in a “stochastic” way (i) to form the 43S pre-initiation complex (PIC). In the latter case, the 43S PIC is formed in the “higher order” manner via simultaneous binding of all components of the Multifactor complex (eIFs 1, 3, 5 and the TC) and eIF1A. Upon binding, eIFs1 and 1A induce conformational change that opens the mRNA binding channel of the 40S ribosome for mRNA loading. As a part of this major rearrangement eIF1, if delivered to the ribosome in the MFC, must translocate from eIF3 to the P-site. mRNA is delivered to the 43S PIC in a complex with eIF4F (composed of eIF4A, E and G), eIF4B (and/or eIF4H in mammals) and PABP in an ATP-dependent reaction creating a “landing pad” close to the mRNA’s cap structure that is bound by eIF4E (the interaction between eIF4G and PABP is shown as a dotted line for simplicity). As a result, the 48S PIC is formed and scanning for AUG commences. The actual attachment of mRNA to the ribosome is believed to be mediated via the eIF4G – eIF3 interaction in mammals (dotted line “M”) that seems to be bridged via eIF5 in yeast (dotted line “Y”; this line is not shown in all cartoons for simplicity). During scanning, all secondary structures that could impede the movement of the PIC in the 5' to 3' direction are melted with help of helicase eIF4A and its co-factors eIF4B or eIF4H at the expense of ATP. Also, eIF5 stimulates GTP hydrolysis on eIF2 (GAP activity), however, the resulting Pi is not released until the AUG is located. Upon AUG recognition, eIF1 as a gatekeeper is either ejected from the ribosome or could move back to eIF3 to allow Pi release triggering reciprocal conformational switch to the closed form of the PIC that arrests scanning. eIF5B then promotes subunit joining that kicks out all interface-side-bound eIFs with the exception of eIF1A, and the solvent-side-bound eIF3 and eIF4F (interactions between eIF3 and two “solvent-side” ribosomal proteins RPS0 and RACK1/ASC1, based on [,,], are indicated). GTP hydrolysis on eIF5B stimulated by the GTPase activating center (GAC) of the large subunit triggers coupled release of eIF5B and eIF1A rendering the resulting 80 initiation complex ready to elongate. It is believed that eIF3 and eIF4F can stay 80S-bound for at least a few elongation cycles thanks to their location on the back of the 40S subunit. eIF2•GDP is released in a binary complex with eIF5 that competes with and thus partially inhibits the action of the GEF eIF2B to exchange GDP for GTP on eIF2 (GDI activity). Upon this exchange, eIF2•GTP is ready to form a new TC that can enter the entire cycle all over again. See text for more details. Two “Translational control (TC) points” briefly mentioned in the main text are indicated by yellow arrows and the mechanism of their action by yellow cross lines; the first targets the eIF4E–eIF4G interaction and the other the GTP/GDP exchange on eIF2 by phosphorylating its α subunit.
Paper: ‘Ribozoomin’ – Translation Initiation from the Perspective of the Ribosome-bound Eukaryotic Initiation Factors (eIFs). Leoš Shivaya Valášek. Curr Protein Pept Sci. 2012 Jun;13(4):305-330. PMC3434475, F1
Pathway figure: The canonical translation pathway in eukaryotes with the ribosomal recycling and initiation phases shown in detail
